XMP biosynthesis via de novo pathway in Staphylococcus epidermidis (strain ATCC 35984 / DSM 28319 / BCRC 17069 / CCUG 31568 / BM 3577 / RP62A)

Class: Purine metabolism

Sub-pathway: XMP from IMP
Step 1 of 1: Inosine-5'-monophosphate dehydrogenase, gene guaB (SERP0069), UniProt Q5HRX2, EC 1.1.1.205
  IMP + NAD(+) + H2O = XMP + NADH + H(+) [RHEA:11708]
  Cofactors: K(+)
  Regulation: Mycophenolic acid (MPA) is a non-competitive inhibitor that prevents formation of the closed enzyme conformation by binding to the same site as the amobile flap. In contrast, mizoribine monophosphate (MZP) is a competitive inhibitor that induces the closed conformation. MPA is a potent inhibitor of mammalian IMPDHs but a poor inhibitor of the bacterial enzymes. MZP is a more potent inhibitor of bacterial IMPDH.
  Evidence for the pathway: by sequence model
